HLA-DQB1 (major histocompatibility complex, class II, DQ beta 1)
Signalling relations curated in SPIKE. Organism: Homo sapiens.

- Interacts with: CD4 (IP) [PMID 16189514]; HLA-DQA1 (Y2H) [PMID 11376336, 17145710]; INS (IP) [PMID 16189514]